# hsa-miR-541-3p

Organism: Mus musculus
Source: miRTarBase
Content: experimentally tested microRNA to target interactions; genes are those of the organism named

Weak evidence from HITS-CLIP聽, PMID 24038734 (1):
Gli2
